EC 3.4.21.B10: neurosin (BRENDA) (part 2 of 3)
Reaction: proteolytic cleavage of polypeptides
kcat/KM in Homo sapiens: 0.72 mM-1 s-1 for Abz-Ala-Arg-Lys-Gln-EDDnp (pH 7.5, 37°C) [Silva 2017]; 3.8 mM-1 s-1 for Abz-Phe-Arg-Lys-Gln-EDDnp (pH 7.5, 37°C) [Silva 2017]; 7 mM-1 s-1 for Abz-Ser-Met-Arg-Val-Arg-Arg-His-Ser-Asp-Pro-Ala-Gln-EDDnp (pH 7.5, 37°C) [Silva 2017]; 8.6 mM-1 s-1 for Abz-Asp-Tyr-Gln-Lys-Arg-Tyr-Gly-Gly-Phe-Leu-Lys-Arg-Phe-Ala-Glu-Ala-Leu-Gln-EDDnp (pH 7.5, 37°C) [Silva 2017]; 16 mM-1 s-1 for Abz-Glu-Glu-Val-Lys-Arg-Tyr-Gly-Gly-Phe-Met-Arg-Gly-Leu-Lys-Arg-Ser-Gln-EDDnp (pH 7.5, 37°C) [Silva 2017]; 26 mM-1 s-1 for Abz-Ala-Lys-Arg-Gln-EDDnp (pH 7.5, 37°C) [Silva 2017]; 27 mM-1 s-1 for Abz-Ala-Arg-Arg-Gln-EDDnp (pH 7.5, 37°C) [Silva 2017]; 27 mM-1 s-1 for Abz-Thr-His-Arg-Ser-Lys-Arg-Ser-Ser-Ser-His-Pro-Ile-Gln-EDDnp (pH 7.5, 37°C) [Silva 2017]; 33 mM-1 s-1 for Abz-Asp-Met-Ser-Lys-Arg-Tyr-Gly-Gly-Phe-Met-Arg-Ser-Leu-Lys-Arg-Ser-Gln-EDDnp (pH 7.5, 37°C) [Silva 2017]; 41 mM-1 s-1 for Abz-Arg-Thr-Ser-Arg-Arg-Lys-Arg-Tyr-Ala-Glu-His-Lys-Gln-EDDnp (pH 7.5, 37°C) [Silva 2017]; 70 mM-1 s-1 for Abz-Phe-Arg-Arg-Gln-EDDnp (pH 7.5, 37°C) [Silva 2017]; 107 mM-1 s-1 for benzoyl-Ala-Lys-Arg-7-amido-4-carbamoylmethylcoumarin (pH 7.5, 37°C) [Silva 2017]; 170 mM-1 s-1 for Abz-Lys-Arg-Arg-Ser-Ser-Lys-Gln-EDDnp (pH 7.5, 37°C) [Silva 2017]; 190 mM-1 s-1 for Lys-Ala-Arg-Arg-7-amido-4-carbamoylmethylcoumarin (pH 7.5, 37°C) [Silva 2017]; 210 mM-1 s-1 for benzoyl-Ala-Phe-Arg-7-amido-4-carbamoylmethylcoumarin (pH 7.5, 37°C) [Silva 2017]; 228 mM-1 s-1 for Abz-Leu-Leu-Ala-Lys-Arg-Tyr-Gly-Gly-Phe-Met-Lys-Arg-Tyr-Gly-Gly-Phe-Met-Lys-Lys-Met-Asp-Glu-Gln-EDDnp (pH 7.5, 37°C) [Silva 2017]; 250 mM-1 s-1 for benzyloxycarbonyl-Arg-Arg-7-amido-4-methylcoumarin (pH 7.5, 37°C) [Silva 2017]; 529 mM-1 s-1 for Abz-Lys-Leu-Arg-Arg-Ser-Lys-Gln-EDDnp (pH 7.5, 37°C) [Silva 2017]; 570 mM-1 s-1 for Abz-Lys-Leu-Arg-Ser-Ser-Lys-Gln-EDDnp (pH 7.5, 37°C) [Silva 2017]; 720 mM-1 s-1 for Abz-Lys-Lys-Arg-Ser-Ser-Lys-Gln-EDDnp (pH 7.5, 37°C) [Silva 2017]; 1983 mM-1 s-1 for Abz-Lys-Leu-Arg-Ser-Ser-Lys-Gln-EDDnp (pH 7.5, 37°C) [Silva 2017]; 2000 mM-1 s-1 for benzoyl-Ala-Arg-Arg-7-amido-4-carbamoylmethylcoumarin (pH 7.5, 37°C) [Silva 2017]
Function in Homo sapiens: physiological function (KLK6 is an epigenetically regulated tumor suppressor in human breast cancer. KLK6 re-expression in nonexpressing MDA-MB-231 breast tumor cells results in significant down-regulation of vimentin which represents an established marker of epithelial transition to mesenchymal transition of tumor cells and in concomitant upregulation of calreticulin and epithelial markers cytokeratin 8 and 19. Stable expression of KLK6 reduces proliferation rates, motility, and anchorage-independent growth of MDA-MB-231 cells) [Pampalakis 2009]; physiological function recombinant Klk6 protein significantly induces melanoma cell migration and invasion accompanied by an accelerated intracellular Ca2+ flux. KLK6-induced intracellular Ca2+ flux and tumor cell invasion critically depends on the protease-activated receptor 1 [Krenzer 2011]; physiological function (KLK6 promotes lymphocyte survival by a mechanism that depends in part on activation of protease-activated receptor 1. Recombinant KLK6 significantly reduces cell death under resting conditions and in response to camptothecin, dexamethasone, staurosporine and Fas-ligand. Immune cell survival promoting effects of KLK6 include both T and B lymphocytes and involve up regulation of the pro-survival protein B-cell lymphoma-extra large and inhibition of the pro-apoptotic protein Bcl-2-interacting mediator of cell death) [BRENDA reference 718279]; physiological function (involvement of Klk6 in chronic progressive demyelinating disease, regulatory activities for kallikrein 6 in the development and progression of central nervous system inflammation and demyelination, overview) [Scarisbrick 2012b]; evolution (the enzyme is a member of the human kallikrein gene family of secreted serine proteases) [Grin 2015]; significant correlation between KLK6 and KLK10 expression both at the invasive front and within the main tumor, indicating a collaborative effect [Grin 2015]; physiological function (kallikrein-related peptidase 6 regulates epithelial-to-mesenchymal transition) [Schrader 2015]; malfunction (KLK6-deficient primary cortical neurons have increased ability for alpha-synuclein fibril uptake) [Pampalakis 2017]; metabolism (KLK6 can be a major player in the turnover of alpha-synuclein species) [Pampalakis 2017]
Expression in Homo sapiens: no change in KLK6 expression is observed upon treatment of T47D cells with trichostatin A [Pampalakis 2009]; up-regulated (treatment of MDA-MB-231 and T47D breast tumor cell lines with 5-aza-2'-deoxycytidine results in significant induction of KLK6 expression) [Pampalakis 2009]; up-regulated (Klk6 RNA is up-regulated in splenocytes in a viral capsid protein dependent fashion, using recombinnatly expressed encoding Theiler's murine encephalomyelitis virus TMEV VP1 and VP2 capsid proteins, and in THP-1 monocytes activated by phorbol 12-myristate-13-acetate and lipopolysaccharide) [Scarisbrick 2012b]; up-regulated (stepwise expression increase from metaplasia to dysplasia and invasive tumors, significantly increased enzyme expression in early invasive cancer, overview) [Grin 2015]; up-regulated (highly up-regulated in several types of cancer, where its increased activity promotes cancer invasion and metastasis) [Sananes 2018]
Localisation in Homo sapiens: cytoplasm [Darling 2006]; cytosol (KLK6 expression in ovarian tumour cytosols is 57fold higher than in normal tissue and 31fold higher than in begnin and nonovarian metastatic tumours) [Shan 2007]; cytoplasm (KRP/hK6 is cytoplasmic in brain, lung and submandibular gland and is present in the cytoplasm of squamous cell carcinoma, small cell carcinoma and carcinoid tumour. Absent from cytoplasm of tumour cells of adenocarcinoma) [Singh 2008]; nucleus (KRP/hK6 is nuclear in glial cells of the brain) [Singh 2008]; cytosol [Henkhaus 2008]; plasma membrane (KLK6 localizes to caveolin-1-containing membrane fractions in the presence, but not the absence of caveolin-1) [Henkhaus 2008]; endoplasmic reticulum (heterologous expression of pre-pro-neurosin is localized to the endoplasmic reticulum, intracellular neurosin has no protease activity) [Tatebe 2010]; extracellular (extracellular neurosin has protease activity) [Tatebe 2010]; the enzyme expression shows a granular cytoplasmic pattern of staining with luminal accentuation, immunohistochemic analysis, overview [Grin 2015]; extracellular (secretion of the enzyme from gastric cancer cells) [Kim 2012]
Source tissue in Homo sapiens: breast (high expression level) [Yousef 2001]; breast carcinoma cell (up-regulated in primary tumors) [Yousef 2001]; breast carcinoma cell (highly down-regulated at metastatic breast cancer sites) [Yousef 2001]; BT-474 cell (breast carcinoma cell line, enzyme is up-regulated by estrogens, progestin and slightly by androgen) [Yousef 2001]; central nervous system (high expression level) [Yousef 2001]; kidney (high expression level) [Yousef 2001]; ovarian carcinoma cell (up-regulated in primary tumors) [Yousef 2001]; ovary [Yousef 2001]; salivary gland [Yousef 2001, Darling 2006, Singh 2008]; spleen [Yousef 2001]; testis [Yousef 2001]; uterus (high expression level) [Yousef 2001]; mammary gland (splice variant 3 is preferentially expressed in spinal cord, mammary, and salivary glands and to lesser extent in protstate) [Pampalakis 2004]; the KLK6 gene encodes for various isoforms produced by the utilization of intronic sequences and alternative promoters with multiple transcriptional start sites (transcript variants) or by splicing out coding exons (splice variants). Transcripts encoding full-length hK6 protein are the predominant mRNA species in normal and tumor cells. KLK6 transcript variants 1, 2 and 3, all encode for full-length hK6 protein [Pampalakis 2004]; prostate gland (splice variant 3 is preferentially expressed in spinal cord, mammary, and salivary glands and to lesser extent in protstate) [Pampalakis 2004]; salivary gland (splice variant 3 is preferentially expressed in spinal cord, mammary, and salivary glands and to lesser extent in protstate) [Pampalakis 2004]; spinal cord (splice variant 3 is preferentially expressed in spinal cord, mammary, and salivary glands and to lesser extent in protstate) [Pampalakis 2004]; ovary cancer cell [Prezas 2006, Korbakis 2017]; ovary cancer cell (gene amplification is one mechanism for the overexpression of hK6 in ovarian cancer. High expression of hK6 protein in coexisting benign, borderline and invasive ovarian tumours is observed. The tumours also express high levels of kallikrein 6 mRNA) [Ni 2004]; amyloid plaque [Yamaguchi 2004]; brain (predominantly expressed in brain. Located not only in the activated microglia cells but also in amyloid plaque and neurofilament tangles in Alzheimer fluid) [Yamaguchi 2004]; cerebrospinal fluid (present as the proenzyme) [Yamaguchi 2004]; Colo-201 cell [Yamaguchi 2004]; microglia [Yamaguchi 2004]; neurofibrillary tangle [Yamaguchi 2004]; salivary gland tumor cell (expression of hK6 is downregulated in comparison with normal salivary gland tissue) [Darling 2006]
Source tissue in Homo sapiens: HeLa cell (barely expresses KLK6) [Pampalakis 2006]; HMEC-1 cell [Pampalakis 2006]; MCF-7 cell (MCF-7 cells with low metastatic potential express KLK6 mRNA and protein levels comparable to normal human mammary epithelial cells) [Pampalakis 2006]; MDA-MB-468 cell [Pampalakis 2006]; 21PT cell isolated from a primary breast tumor, highly overexpresses KLK6. KLK6 expression is absent or very low in metastatic breast cancer cell lines MDA-MB-231, BT-474, MDA-MB-435, MDAMB-435P, ZR-75-1 and T47D [Pampalakis 2006]; BG-1 cell [Shan 2007]; CAOV-3 cell [Shan 2007]; ovary (low KLK6 expression) [Shan 2007]; ovary cancer cell (KLK6 is upregulated. In benign tumour tissue, KLK6 expression is low) [Shan 2007]; OVCAR-3 cell [Shan 2007]; gastric cancer cell (KLK6 is upregulated) [Klucky 2007]; keratinocyte [Klucky 2007]; KLK6 is upregulated in vulva cancer cells and malignant melanomas [Klucky 2007]; ovary cancer cell (KLK6 is upregulated) [Klucky 2007]; skin (weakly expressed in the epidermis of normal skin, restricted to keratinocytes of the suprabasal epidermis and hair follicles) [Klucky 2007]; squamous cell carcinoma cell (KLK6 is upregulated) [Klucky 2007]; brain (present in glial cells) [Singh 2008]; lung [Singh 2008]; lung squamous cell carcinoma cell [Singh 2008]; KRP/hK6 is present in lung small cell carcinoma and carcinoid tumour cell. Absent from lung adenocarcinoma [Singh 2008]; brain [Debela 2006, Scarisbrick 2012b]; kidney [Debela 2006]; pancreas [Debela 2006]; HCT-116 cell [Henkhaus 2008]; ovarian cancer ascites fluid from ovarian cancer patients during therapeutic drainage. hK6 and hK10 concentrations are positively correlated in ovarian cancer ascites fluid, majority of hK6 present in the free (uncomplexed) form [Luo 2006]; inactivated expression in metastatic breast cancer [Pampalakis 2009]; central nervous system (predominantly expressed in the central nervous system) [Tatebe 2010]; neuron [Tatebe 2010]; keratinocyte strong expression in keratinocytes located adjacent to benign nevi, primary melanomas, and cutaneous metastatic lesions [Krenzer 2011]; KLK6 is not detectable in tumor cells of primary and metastatic melanoma and is specifically absent in atypic melanocytes of dysplastic nevi [Krenzer 2011]; stromal cell strong expression in stromal cells located adjacent to benign nevi, primary melanomas, and cutaneous metastatic lesions [Krenzer 2011]; JURKAT cell [BRENDA reference 718279]; monocyte [Scarisbrick 2012b]; spinal cord [Scarisbrick 2012b]
Source tissue in Homo sapiens: splenocyte [Scarisbrick 2012b]; THP-1 cell [Scarisbrick 2012b]; blood plasma [Zhang 2014]; laryngeal cancer cell (primary tissue culture) [Zhang 2014]; the level of enzyme is significantly increased in the plasma samples from the cancer cohort compared to the benign and healthy cohorts and shows a slight decrease in the postoperative plasma samples in comparison to the preoperative plasma samples, overview [Zhang 2014]; esophagus (Barrett esophagus with and without dysplasia) [Grin 2015]; gastroesophageal junction adenocarcinoma cell (early stage) [Grin 2015]; significantly increased enzyme expression in early invasive cancer compared with dysplastic and nondysplastic Barrett esophagus, immunohistochemic analysis, overview [Grin 2015]; astrocytoma cell [Talieri 2012]; brain (high expression level) [Talieri 2012]; choroid plexus papilloma cell [Talieri 2012]; ependymoma cell (grade II) [Talieri 2012]; glioblastoma cell [Talieri 2012]; haemaglioblastoma cell [Talieri 2012]; intracranial tumor cell (73 intracranial tumor samples are screened for enzyme expression by quantitative real-time PCR analysis, overview) [Talieri 2012]; meningioma cell [Talieri 2012]; the enzyme is expressed more frequently in tumors of high malignancy, like the glioblastomas, and less in tumors of low malignancy, like the meningiomas. No expression in cell lines U-251-MG and D-54 [Talieri 2012]; myeloblastoma cell [Talieri 2012]; neurinoma cell [Talieri 2012]; non-Hodgkin lymphoma cell [Talieri 2012]; oligodendroglioma cell [Talieri 2012]; osteoma cell [Talieri 2012]; SH-SY5Y cell [Talieri 2012, Pampalakis 2017]; AGS cell (low enzyme expression) [Kim 2012]; gastric cancer cell (high enzyme upregulation) [Kim 2012]; enzyme expression analysis in gastric cancer and cell lines, overview. No or poor expression in Jurkat and HS677.st cells [Kim 2012]; SNU-1 cell (very low enzyme expression) [Kim 2012]; SNU-16 cell [Kim 2012]; SNU-216 cell [Kim 2012]; SNU-620 cell [Kim 2012]; SNU-638 cell [Kim 2012]; central nervous system (highly expressed in the central nervous system and with elevated level in demyelinating disease) [Silva 2017]; blood serum [Korbakis 2017]; CAL-27 cell [Schrader 2015]; FaDu cell [Schrader 2015]; no activity in HeLa cervix carcinoma cells [Schrader 2015]; SCC-25 cell [Schrader 2015]; cerebrospinal fluid (in synucleinopathies, including Parkinson disease, the levels of KLK6 inversely correlate with alpha-synuclein in cerebrospinal fluid) [Pampalakis 2017]
Source tissue in Homo sapiens: nervous system [Pampalakis 2017]
Post-translational modification in Homo sapiens: glycoprotein [Yamaguchi 2004, Tatebe 2010]; proteolytic modification (the enzyme is produced as a preproform. After cleavage of 16 amino acid signal peptide, the proenzyme has a single protease domain with an N-glycosylation site. the proenzyme peptide has the sequence EEQNK) [Yamaguchi 2004]; glycoprotein (one glycosylation site) [Debela 2008]; glycoprotein (differential glycosylation of KLK6 is identified in ascites fluid obtained from ovarian cancer patients, suggesting the presence of unique KLK6 isoforms in biological samples) [Korbakis 2017]; proteolytic modification (the enzyme is synthesized as a preproenzyme, mainly in tissues of the central nervous system, and secreted as an inactive precursor) [Korbakis 2017]
Variants in Homo sapiens: R80Q (mutation stabilizes the activity of the mature enzyme) [Bayes 2004]; S197A (mutation results in complete loss of hK6 proteolytic activity) [Bayes 2004]; deletion constructs pBLCAT6 (-80,+179) and pBLCAT6(-80,+12) do not show transactivation. KLK6 sequence downstream of +179 is important for KLK6 transcription [Pampalakis 2006]; enzyme gene silencing by KLK6-siRNA [Kim 2012]; S197A (inactive mutant enzyme) [Pampalakis 2017]
Subunits in Homo sapiens: x * 30000, SDS-PAGE, purified hK6 [Luo 2006]
Molecular weight in Homo sapiens: the KLK6 gene encodes for various isoforms produced by the utilization of intronic sequences and alternative promoters with multiple transcriptional start sites (transcript variants) or by splicing out coding exons (splice variants). Transcripts encoding full-length hK6 protein are the predominant mRNA species in normal and tumor cells. KLK6 transcript variants 1, 2 and 3, all encode for full-length hK6 protein [Pampalakis 2004]; 30000 Da (purified hK6, Western blot analysis) [Luo 2006]; 24000 Da (calculated from amino acid sequence) [Tatebe 2010]; 32000 Da (SDS-PAGE) [Tatebe 2010]
pH range in Homo sapiens: 7-9 [Angelo 2006]
Crystal structure in Homo sapiens: purified enzyme bound to inhibitor 9b, X-ray diffraction structure determination and analysis at 1.68 A resolution [Liang 2012]; crystal structures of the APPIWT/KLK6 and APPI-4M/KLK6 complexes reveal the structural and mechanistic bases for the improved KLK6 binding and proteolytic resistance of APPI-4M. APPI is the amyloid precursor protein Kunitz protease inhibitor domain. APPI-4M i.e. APPI(M17L/I18F/S19F/F34V) [Sananes 2018]
Cloning in Homo sapiens: gene KLK6, genetic organization and structure of the kallikrein gene family, clustered on chromosome 19q13.3-q13.4 [Yousef 2001]; the precursor form of human kallikrein 6 is overexpressed in Pichia pastoris and is autoprocessed to an active but unstable mature enzyme that subsequently yields the inactive, self-cleavage product, hK6(D81-K244) [Bayes 2004]; OV-MZ-6 ovarian cancer cells stably co-transfected with pRc/RSV-plasmid expressing hK4, hK5, hK6, and hK7. Overexpression in OV-MZ-6 ovarian cancer cells and in the peritoneum of nude mice, inoculated with OV-KLK4+5+6+7 cells [Prezas 2006]; KLK6 genomic region from -80 to +244 relative to the P1 transcriptional start site cloned upstream from the CAT reporter gene. PBLCAT6 (-80,+244) construct and two deletion constructs, pBLCAT6 (-80,+179) and pBLCAT6(-80,+12), transfected into MCF-7 cells [Pampalakis 2006]; pcDNA3.1-KLK6-Myc/His vector expressed in HEK-293 cells [Klucky 2007]; expressed in Escherichia coli M15(pREP4) cells [Debela 2006]; expressed from a baculovirus/insect cell line system [Angelo 2006]; gene encodes for multiple transcript variants [Pampalakis 2008]; expressed in HEK-293T cells [Tatebe 2010]; expressed in a baculovirus/insect system [BRENDA reference 718279]; gene Klk6, quantitative enzyme expression analysis [Scarisbrick 2012b]; gene KLK6, quantitative real-time PCR expression analysis [Talieri 2012]; gene KLK6 encoding kallikrein-related peptidase 6 is located within the kallikrein gene cluster containing 15 kallikrein genes that share homology at the DNA-amino acid level and five pseudogenes on chromosome 19q13 [Kim 2012]; expresssion in Pichia pastoris [Sananes 2018]
Purification in Homo sapiens: recombinant [Bayes 2004]; by metal affinity resin [Klucky 2007]; nickel-nitrilotriacetic acid-Sepharose column chromatography and benzamidine-Sepharose column chromatography [Debela 2006]; hK6 purified on immunoaffinity columns, followed by reverse-phase high performance liquid chromatography, to homogeneity [Luo 2006]
Application in Homo sapiens: medicine (tumor-associated overexpression of tissue kallikreins contributes to ovarian cancer progression. Possibily effects observed may be due to the activity of only some of the four kallikreins hK4, hK5, hK6, and hK7 under survey) [Prezas 2006]; medicine (developoment of a monoclonal antibody to conform the high expression level of hK6 in ovarian tumor cells. The development of high-quality monoclonal antibodies will facilitate the evaluation of biomarkers and allow further screening tool development for early detection of avarian cancer) [Ni 2004]; medicine (kallikrein 6 and other kallikreins have the potential as useful biomarker for salivary gland neoplasms) [Darling 2006]; medicine (multiple co-operating mechanisms underlie the inactivation of KLK6 expression in breast cancer and provide ways for its pharmacological modulation with potential therapeutic implications) [Pampalakis 2006]; medicine (KLK6 is an unfavorable prognostic biomarker for ovarian cancer. KLK6 is transcriptionally upregulated in ovarian cancer, but probably not through alternative mRNA transcript expression, genomic mutation, or steroid hormone induction. Upregulation correlates with cancer stage) [Shan 2007]; medicine (KLK6 is a biomarker for tumor diagnosis and management and a promising therapeutic target. KLK6 expression induces E-cadherin ectodomain shedding and reduces cell-cell adhesion. KLK6-induced E-cadherin ectodomain shedding requires proteolytic activity of matrix metalloproteinase and/or disintegrin and metalloproteinase) [Klucky 2007]; hK6 is involved in normal myelin turnover/demyelination processes, but it is unlikely to self-activate. Possibly it modulates ionotropic glutamate receptors and activates PAR 2 [Angelo 2006]; medicine (active hK6 is present in ovarian cancer ascites fluid, provides a rationale for the development of novel therapeutic strategies) [Luo 2006]; diagnostics (human tissue kallikrein 6 as a potential marker of laryngeal cancer based on the relevant secretory/releasing protein database) [Zhang 2014]; diagnostics (enzyme KLK6 is significantly associated with other prognostic markers in gastroesophageal junction adenocarcinoma and Barrett esophagus, including depth of invasion, indicating its potential as independent biomarker) [Grin 2015]; diagnostics (kallikrein-related peptidases are biomarkers for prognosis, diagnosis and therapeutic intervention of cancer. KLK6 gene expression may have clinical utility as a marker of unfavorable prognosis for intracranial tumors) [Talieri 2012]
Application in Homo sapiens: medicine (the enzyme might be useful as target for therapeutic intervention in case of intracranial tumors) [Talieri 2012]; diagnostics (the enzyme might be used as a potential biomarker and therapeutic target for gastric cancer) [Kim 2012]; medicine (the enzyme might be used as a potential biomarker and therapeutic target for gastric cancer) [Kim 2012]; diagnostics (KLK6 is present in biological fluids either as free form, or bound to alpha1-antitrypsin, and the bound form performs better than total KLK6 as a biomarker of ovarian carcinoma) [Korbakis 2017]; diagnostics (prognostic biomarker for head and neck squamous cell carcinoma patients) [Schrader 2015]; medicine (possibility to exploit KLK6 as a novel therapeutic target for Parkinson disease and other synucleinopathies) [Pampalakis 2017]
Names used in Homo sapiens: protease M [Boeckmann 2003, Yousef 2001, Pampalakis 2004, Debela 2006, Debela 2008]; SP59 [Boeckmann 2003]; hK6 [Pampalakis 2004, Ni 2004, Darling 2006, Angelo 2006, Luo 2006, Liang 2012]; kallikrein 6 [Pampalakis 2004, Darling 2006, Pampalakis 2006, Shan 2007, Klucky 2007, Angelo 2006, Henkhaus 2008, Luo 2006, Li 2008, Tatebe 2010, BRENDA reference 718279, Liang 2012, Scarisbrick 2012b, Zhang 2014]; neurosin [Pampalakis 2004, Debela 2006, Debela 2008]; hK6 (expression from KLK6 gene) [Prezas 2006, Pampalakis 2006]; KLK6 [Prezas 2006, Pampalakis 2006, Shan 2007, Klucky 2007, Henkhaus 2008, Debela 2008, Pampalakis 2008, Li 2008, Pampalakis 2009, Krenzer 2011, BRENDA reference 718279, Liang 2012, Scarisbrick 2012b, Zhang 2014, Grin 2015, Talieri 2012, Kim 2012, Silva 2017, Korbakis 2017, Sananes 2018, Schrader 2015, Pampalakis 2017]; kallikrein-related peptidase [Singh 2008]; KRP/hK6 [Singh 2008]; hK6 (displays a trypsin-like specificity with strong preference for P1-Arg) [Debela 2006]; myelencephalonspecific protease [Debela 2006]; kallikrein-related peptidase 6 [Debela 2008, Pampalakis 2009, Krenzer 2011, Grin 2015, Talieri 2012, Kim 2012, Silva 2017, Korbakis 2017, Sananes 2018]; serine protease 18 [Debela 2008]; serine protease 9 [Debela 2008]; tissue kallikrein 6 [Zhang 2014]; KLK6 (isoform) [Santos 2016]; kallikrein-6 [Schrader 2015]

References:
[Boeckmann 2003] Boeckmann, B.; Bairoch, A.; Apweiler, R.; Blatter, M.C.; Estreicher, A.; Gasteiger, E.; Martin M.J.; Michoud, K.; O'Donovan, C.; Phan, I.; Pilbout, S.; Schneider, M. The SWISS-PROT protein knowledgebase and its supplement TrEMBL (2003), Nucleic Acids Res., 31, 365-370.
[Yousef 2001] Yousef, G.M.; Diamandis, E.P. The new human tissue kallikrein gene family: structure, function, and association to disease (2001), Endocr. Rev., 22, 184-204.
[Pampalakis 2004] Pampalakis, G.; Kurlender, L.; Diamandis, E.P.; Sotiropoulou, G. Cloning and characterization of novel isoforms of the human kallikrein 6 gene (2004), Biochem. Biophys. Res. Commun., 320, 54-61.
[Bayes 2004] Bayes, A.; Tsetsenis, T.; Ventura, S.; Vendrell, J.; Aviles, F.X.; Sotiropoulou, G. Human kallikrein 6 activity is regulated via an autoproteolytic mechanism of activation/inactivation (2004), Biol. Chem., 385, 517-524.
[Prezas 2006] Prezas, P.; Arlt, M.J.; Viktorov, P.; Soosaipillai, A.; Holzscheiter, L.; Schmitt, M.; Talieri, M.; Diamandis, E.P.; Krueger, A.; Magdolen, V. Overexpression of the human tissue kallikrein genes KLK4, 5, 6, and 7 increases the malignant phenotype of ovarian cancer cells (2006), Biol. Chem., 387, 807-811.
[Ni 2004] Ni, X.; Zhang, W.; Huang, K.C.; Wang, Y.; Ng, S.K.; Mok, S.C.; Berkowitz, R.S.; Ng, S.W. Characterisation of human kallikrein 6/protease M expression in ovarian cancer (2004), Br. J. Cancer, 91, 725-731.
[Yamaguchi 2004] Yamaguchi, N. Neurosin or human kallikrein 6 (2004), Handbook of proteolytic enzymes (Barrett, A. J. , Rawlings, N. D. , Woessner, J. F. , eds. ) Academic Press, 2, 1585-1587.
[Darling 2006] Darling, M.R.; Jackson-Boeters, L.; Daley, T.D.; Diamandis, E.P. Human kallikrein 6 expression in salivary gland tumors (2006), J. Histochem. Cytochem., 54, 337-342.
[Pampalakis 2006] Pampalakis, G.; Sotiropoulou, G. Multiple mechanisms underlie the aberrant expression of the human kallikrein 6 gene in breast cancer (2006), Biol. Chem., 387, 773-782.
[Shan 2007] Shan, S.J.; Scorilas, A.; Katsaros, D.; Diamandis, E.P. Transcriptional upregulation of human tissue kallikrein 6 in ovarian cancer: clinical and mechanistic aspects (2007), Br. J. Cancer, 96, 362-372.
[Klucky 2007] Klucky, B.; Mueller, R.; Vogt, I.; Teurich, S.; Hartenstein, B.; Breuhahn, K.; Flechtenmacher, C.; Angel, P.; Hess, J. Kallikrein 6 induces E-cadherin shedding and promotes cell proliferation, migration, and invasion (2007), Cancer Res., 67, 8198-8206.
[Singh 2008] Singh, J.; Naran, A.; Misso, N.L.; Rigby, P.J.; Thompson, P.J.; Bhoola, K.D. Expression of kallikrein-related peptidases (KRP/hK5, 7, 6, 8) in subtypes of human lung carcinoma (2008), Int. Immunopharmacol., 8, 300-306.
[Debela 2006] Debela, M.; Magdolen, V.; Schechter, N.; Valachova, M.; Lottspeich, F.; Craik, C.S.; Choe, Y.; Bode, W.; Goettig, P. Specificity profiling of seven human tissue kallikreins reveals individual subsite preferences (2006), J. Biol. Chem., 281, 25678-25688.
[Angelo 2006] Angelo, P.F.; Lima, A.R.; Alves, F.M.; Blaber, S.I.; Scarisbrick, I.A.; Blaber, M.; Juliano, L.; Juliano, M.A. Substrate specificity of human kallikrein 6: salt and glycosaminoglycan activation effects (2006), J. Biol. Chem., 281, 3116-3126.
[Henkhaus 2008] Henkhaus, R.S.; Roy, U.K.; Cavallo-Medved, D.; Sloane, B.F.; Gerner, E.W.; Ignatenko, N.A. Caveolin-1-mediated expression and secretion of kallikrein 6 in colon cancer cells (2008), Neoplasia, 10, 140-148.
[Luo 2006] Luo, L.; Soosaipillai, A.; Grass, L.; Diamandis, E.P. Characterization of human kallikreins 6 and 10 in ascites fluid from ovarian cancer patients (2006), Tumour Biol., 27, 227-234.
[Debela 2008] Debela, M.; Beaufort, N.; Magdolen, V.; Schechter, N.M.; Craik, C.S.; Schmitt, M.; Bode, W.; Goettig, P. Structures and specificity of the human kallikrein-related peptidases KLK 4, 5, 6, and 7 (2008), Biol. Chem., 389, 623-632.
[Pampalakis 2008] Pampalakis, G.; Arampatzidou, M.; Amoutzias, G.; Kossida, S.; Sotiropoulou, G. Identification and analysis of mammalian KLK6 orthologue genes for prediction of physiological substrates (2008), Comput. Biol. Chem., 32, 111-121.
[Li 2008] Li, H.X.; Hwang, B.Y.; Laxmikanthan, G.; Blaber, S.I. Blaber, M.; Golubkov, P.A.; Ren, P.; Iverson, B.L.; Georgiou, G.: Substrate specificity of human kallikreins 1 and 6 determined by phage display (2008), Protein Sci., 17, 664-672.
[Pampalakis 2009] Pampalakis, G.; Prosnikli, E.; Agalioti, T.; Vlahou, A.; Zoumpourlis, V.; Sotiropoulou, G. A tumor-protective role for human kallikrein-related peptidase 6 in breast cancer mediated by inhibition of epithelial-to-mesenchymal transition (2009), Cancer Res., 69, 3779-3787.
[Tatebe 2010] Tatebe, H.; Watanabe, Y.; Kasai, T.; Mizuno, T.; Nakagawa, M.; Tanaka, M.; Tokuda, T. Extracellular neurosin degrades alpha-synuclein in cultured cells (2010), Neurosci. Res., 67, 341-346.
[Krenzer 2011] Krenzer, S.; Peterziel, H.; Mauch, C.; Blaber, S.I.; Blaber, M.; Angel, P.; Hess, J. Expression and function of the kallikrein-related peptidase 6 in the human melanoma microenvironment (2011), J. Invest. Dermatol., 131, 2281-2288.
[BRENDA reference 718279] BRENDA reference 718279 
[Liang 2012] Liang, G.; Chen, X.; Aldous, S.; Pu, S.F.; Mehdi, S.; Powers, E.; Xia, T.; Wang, R. Human kallikrein 6 inhibitors with a para-amidobenzylanmine P1 group identified through virtual screening (2012), Bioorg. Med. Chem. Lett., 22, 2450-2455.
[Scarisbrick 2012b] Scarisbrick, I.A.; Yoon, H.; Panos, M.; Larson, N.; Blaber, S.I.; Blaber, M.; Rodriguez, M. Kallikrein 6 regulates early CNS demyelination in a viral model of multiple sclerosis (2012), Brain Pathol., 22, 709-722.
[Zhang 2014] Zhang, Y.; Zhang, Z.; Yang, L.; Xu, B.; Li, W.; Tang, P.; Zhang, Z.; Han, N.; Gao, Y.; Cheng, S.; Xiao, T. Identification of human tissue kallikrein 6 as a potential marker of laryngeal cancer based on the relevant secretory/releasing protein database (2014), Dis. Markers, 2014, 594093.
[Grin 2015] Grin, A.; Samaan, S.; Tripathi, M.; Rotondo, F.; Kovacs, K.; Bassily, M.N.; Yousef, G.M. Evaluation of human tissue kallikrein-related peptidases 6 and 10 expression in early gastroesophageal adenocarcinoma (2015), Hum. Pathol., 46, 541-548.
[Talieri 2012] Talieri, M.; Zoma, M.; Devetzi, M.; Scorilas, A.; Ardavanis, A. Kallikrein-related peptidase 6 (KLK6) gene expression in intracranial tumors (2012), Tumour Biol., 33, 1375-1383.
[Kim 2012] Kim, J.J.; Kim, J.T.; Yoon, H.R.; Kang, M.A.; Kim, J.H.; Lee, Y.H.; Kim, J.W.; Lee, S.J.; Song, E.Y.; Myung, P.K.; Lee, H.G. Upregulation and secretion of kallikrein-related peptidase 6 (KLK6) in gastric cancer (2012), Tumour Biol., 33, 731-738.
[Silva 2017] Silva, R.N.; Oliveira, L.C.G.; Parise, C.B.; Oliveira, J.R.; Severino, B.; Corvino, A.; di Vaio, P.; Temussi, P.A.; Caliendo, G.; Santagada, V.; Juliano, L.; Juliano, M.A. Activity of human kallikrein-related peptidase 6 (KLK6) on substrates containing sequences of basic amino acids. Is it a processing protease? (2017), Biochim. Biophys. Acta, 1865, 558-564 .
[Santos 2016] Santos, J.A.; Kondo, M.Y.; Freitas, R.F.; dos Santos, M.H.; Ramalho, T.C.; Assis, D.M.; Juliano, L.; Juliano, M.A.; Puzer, L. The natural flavone fukugetin as a mixed-type inhibitor for human tissue kallikreins (2016), Bioorg. Med. Chem. Lett., 26, 1485-1489 .
[Korbakis 2017] Korbakis, D.; Soosaipillai, A.; Diamandis, E.P. Study of kallikrein-related peptidase 6 (KLK6) and its complex with alpha1-antitrypsin in biological fluids (2017), Clin. Chem. Lab. Med., 55, 1385-1396 .
[Sananes 2018] Sananes, A.; Cohen, I.; Shahar, A.; Hockla, A.; De Vita, E.; Miller, A.K.; Radisky, E.S.; Papo, N. A potent, proteolysis-resistant inhibitor of kallikrein-related peptidase 6 (KLK6) for cancer therapy, developed by combinatorial engineering (2018), J. Biol. Chem., 293, 12663-12680 .
[Schrader 2015] Schrader, C.H.; Kolb, M.; Zaoui, K.; Flechtenmacher, C.; Grabe, N.; Weber, K.J.; Hielscher, T.; Plinkert, P.K.; Hess, J. Kallikrein-related peptidase 6 regulates epithelial-to-mesenchymal transition and serves as prognostic biomarker for head and neck squamous cell carcinoma patients (2015), Mol. Cancer, 14, 107 .
[Pampalakis 2017] Pampalakis, G.; Sykioti, V.; Ximerakis, M.; Stefanakou-Kalakou, I.; Melki, R.; Vekrellis, K.; Sotiropoulou, G. KLK6 proteolysis is implicated in the turnover and uptake of extracellular alpha-synuclein species (2017), Oncotarget, 8, 14502-14515 .